Curated model of A. baumannii ATCC 19606 (BioModels MODEL2406250008): Pyrimidine metabolism; rn01100 Metabolic pathways
Organism: Acinetobacter baumannii ATCC 19606 = CIP 70.34 = JCM 6841
22 reactions and 15 genes.

1. ATP:UDP phosphotransferase (R00156), EC 2.7.4.6
   UDP + ATP <-> UTP + ADP  (cytoplasm)
   Genes: PROKKA_00620

2. UTP:ammonia ligase (ADP-forming) (R00571), EC 6.3.4.2
   ATP + UTP + Ammonia -> ADP + Orthophosphate + CTP  (cytoplasm)
   Genes: PROKKA_02734

3. ATP:CDP phosphotransferase (R00570), EC 2.7.4.6
   CDP + ATP <-> CTP + ADP  (cytoplasm)
   Genes: PROKKA_00620

4. CTP aminohydrolase (R00568), EC 6.3.4.2
   CTP + H2O -> UTP + Ammonia  (cytoplasm)
   Genes: PROKKA_00410

5. UTP:L-glutamine amido-ligase (ADP-forming) (R00573), EC 6.3.4.2
   UTP + L-Glutamine + ATP + H2O -> L-Glutamate + CTP + ADP + Orthophosphate  (cytoplasm)
   Genes: PROKKA_02734

6. Uridine triphosphate pyrophosphohydrolase (R00662), EC 3.6.1.8, 3.6.1.19
   UTP + H2O -> UMP + Diphosphate  (cytoplasm)
   Genes: PROKKA_00561

7. ATP:UMP phosphotransferase (R00158), EC 2.7.4.4, 2.7.4.14, 2.7.4.22
   ATP + UMP -> ADP + UDP  (cytoplasm)
   Genes: PROKKA_03086 or PROKKA_02648

8. ATP:CMP phosphotransferase (R00512), EC 2.7.4.14, 2.7.4.25
   CMP + ATP -> ADP + CDP  (cytoplasm)
   Genes: PROKKA_03086

9. 2'-Deoxycytidine diphosphate:oxidized-thioredoxin 2'-oxidoreductase (R02024), EC 1.17.4.1
   CDP + Thioredoxin -> dCDP + Thioredoxin disulfide + H2O  (cytoplasm)
   Genes: PROKKA_00449 and PROKKA_00451

10. ATP:dCMP phosphotransferase (R01665), EC 2.7.4.14, 2.7.4.25
   dCMP + ATP <-> ADP + dCDP  (cytoplasm)
   Genes: PROKKA_03086

11. ATP:dCDP phosphotransferase (R02326), EC 2.7.4.6
   dCDP + ATP <-> dCTP + ADP  (cytoplasm)
   Genes: PROKKA_00620

12. dCTP aminohydrolase (R02325), EC 3.5.4.13
   dCTP + H2O -> dUTP + Ammonia  (cytoplasm)
   Genes: PROKKA_00410

13. dUTP nucleotidohydrolase (R02100), EC 3.6.1.19, 3.6.1.23
   dUTP + H2O -> dUMP + Diphosphate  (cytoplasm)
   Genes: PROKKA_00561 or PROKKA_00113

14. ATP:dUMP phosphotransferase (R02098), EC 2.7.4.4, 2.7.4.9
   ATP + dUMP <-> ADP + dUDP  (cytoplasm)
   Genes: PROKKA_02041

15. ATP:dUDP phosphotransferase (R02331), EC 2.7.4.6
   dUDP + ATP <-> dUTP + ADP  (cytoplasm)
   Genes: PROKKA_00620

16. UMP:diphosphate phospho-alpha-D-ribosyltransferase (R00966), EC 2.4.2.9
   Uracil + 5-Phospho-alpha-D-ribose 1-diphosphate -> UMP + Diphosphate  (cytoplasm)
   Genes: PROKKA_00431

17. thymidine:phosphate deoxy-alpha-D-ribosyltransferase (R01570), EC 2.4.2.2, 2.4.2.4
   Thymidine + Orthophosphate -> Thymine + 2-Deoxy-D-ribose 1-phosphate  (cytoplasm)

18. Orotidine-5'-phosphate:diphosphate phospho-alpha-D-ribosyl-transferase (R01870), EC 2.4.2.10
   Orotate + 5-Phospho-alpha-D-ribose 1-diphosphate -> Diphosphate + Orotidine 5'-phosphate  (cytoplasm)
   Genes: PROKKA_01240

19. orotidine-5'-phosphate carboxy-lyase (UMP-forming) (R00965), EC 4.1.1.23
   Orotidine 5'-phosphate -> CO2 + UMP  (cytoplasm)
   Genes: PROKKA_03082

20. (S)-dihydroorotate amidohydrolase (R01993), EC 3.5.2.3
   N-Carbamoyl-L-aspartate <-> (S)-Dihydroorotate + H2O  (cytoplasm)
   Genes: PROKKA_03445 or PROKKA_00035

21. ATP:dTMP phosphotransferase (R02094), EC 2.7.4.9, 2.7.4.12
   dTMP + ATP <-> dTDP + ADP  (cytoplasm)
   Genes: PROKKA_02041

22. ATP:dTDP phosphotransferase (R02093), EC 2.7.4.6
   dTDP + ATP <-> dTTP + ADP  (cytoplasm)
   Genes: PROKKA_00620

Genes: PROKKA_00620, PROKKA_03086, PROKKA_02648, PROKKA_00410, PROKKA_02734, PROKKA_00561, PROKKA_03082, PROKKA_00431, PROKKA_01240, PROKKA_03445, PROKKA_00035, PROKKA_00449, PROKKA_00451, PROKKA_02041, PROKKA_00113